Curated chemical-gene interactions, Comparative Toxicogenomics Database
Organism: Rattus norvegicus

Interactions in context:
- the compound inhibits the reaction [Chlorpyrifos results in increased activity of CASP3 protein] (PMID 28373059)
- the compound inhibits the reaction [Chlorpyrifos results in decreased activity of CAT protein] (PMID 28373059)
- the compound inhibits the reaction [Chlorpyrifos results in increased activity of MPO protein] (PMID 28373059)
- the compound inhibits the reaction [Chlorpyrifos results in increased expression of TNF protein] (PMID 28373059)

Effects on cell and tissue processes:
- the compound affects the reaction [Chlorpyrifos results in decreased glutathione biosynthetic process], in Ovary (PMID 28373059)
- the compound affects the reaction [Chlorpyrifos results in decreased glutathione biosynthetic process], in Uterus (PMID 28373059)
- the compound inhibits the reaction [Chlorpyrifos results in decreased glutathione biosynthetic process], in Brain (PMID 28373059)
- the compound inhibits the reaction [Streptozocin results in increased glutathione metabolic process], in Prostate (PMID 28904557)
- the compound inhibits the reaction [[Streptozocin results in increased glutathione metabolic process] which results in decreased reduction of Glutathione], in Prostate (PMID 28904557)
- the compound inhibits the reaction [Chlorpyrifos results in decreased glutathione peroxidase activity], in Brain (PMID 28373059)
- the compound inhibits the reaction [Chlorpyrifos results in decreased glutathione peroxidase activity], in Ovary (PMID 28373059)
- the compound inhibits the reaction [Chlorpyrifos results in decreased glutathione peroxidase activity], in Uterus (PMID 28373059)
- the compound inhibits the reaction [Chlorpyrifos results in decreased glutathione transferase activity], in Brain (PMID 28373059)
- the compound inhibits the reaction [Chlorpyrifos results in decreased glutathione transferase activity], in Ovary (PMID 28373059)
- the compound inhibits the reaction [Chlorpyrifos results in decreased glutathione transferase activity], in Uterus (PMID 28373059)
- the compound inhibits the reaction [Chlorpyrifos results in increased hydrogen peroxide biosynthetic process], in Ovary (PMID 28373059)
- the compound inhibits the reaction [Chlorpyrifos results in increased hydrogen peroxide biosynthetic process], in Uterus (PMID 28373059)
- the compound inhibits the reaction [Chlorpyrifos results in increased lipid catabolic process], in Brain (PMID 28373059)
- the compound inhibits the reaction [Chlorpyrifos results in increased lipid catabolic process], in Ovary (PMID 28373059)
- the compound inhibits the reaction [Chlorpyrifos results in increased lipid catabolic process], in Uterus (PMID 28373059)
- the compound inhibits the reaction [Streptozocin results in increased lipid oxidation], in Prostate (PMID 28904557)
- the compound inhibits the reaction [[Streptozocin results in increased lipid oxidation] which results in increased abundance of Malondialdehyde], in Prostate (PMID 28904557)
- the compound inhibits the reaction [Chlorpyrifos results in increased nitric oxide biosynthetic process], in Brain (PMID 28373059)
- the compound inhibits the reaction [Chlorpyrifos results in increased nitric oxide biosynthetic process], in Ovary (PMID 28373059)
- the compound inhibits the reaction [Chlorpyrifos results in increased nitric oxide biosynthetic process], in Uterus (PMID 28373059)
- the compound inhibits the reaction [Streptozocin results in decreased prostate gland epithelium morphogenesis], in Serum (PMID 28904557)
- the compound inhibits the reaction [Chlorpyrifos results in decreased superoxide dismutase activity], in Brain (PMID 28373059)
- the compound inhibits the reaction [Chlorpyrifos results in decreased superoxide dismutase activity], in Ovary (PMID 28373059)
- the compound inhibits the reaction [Chlorpyrifos results in decreased superoxide dismutase activity], in Uterus (PMID 28373059)

Compound: gingerol (MeSH C007845)
